# Rnf5 (ring finger protein 5)

Organism: Mus musculus
Source: UbiBrowser, known E3 ligase substrates

E3 family: RING

Substrates (5):
- Jkamp (JNK1/MAPK8-associated membrane protein): PMID 22199232
- Pxn (paxillin): PMID 22199232
- S100a8 (S100 calcium binding protein A8 (calgranulin A)): S100A8 is identified as an RNF5 substrate, resulting in S100A8 ubiquitination and proteasomal-dependent degradation that is attenuated upon inflammatory stimuli; PMID 30232010
- Sting1 (stimulator of interferon response cGAMP interactor 1): PMID 22199232
- Syvn1 (synovial apoptosis inhibitor 1, synoviolin): RNF5 directly bound to HRD1 and promoted its lysine 48 (K48)- and K33-linked ubiquitination and subsequent proteasomal degradation; PMID 34272738
